# baruol synthase
KEGG ortholog K16206
Symbol: BARS1
EC: 5.4.99.57

Reactions catalysed
  (S)-2,3-Epoxysqualene <=> Baruol (R09917)

Pathways
  Sesquiterpenoid and triterpenoid biosynthesis (map00909)

Functional classification
  Enzymes > 5. Isomerases > 5.4  Intramolecular transferases > 5.4.99  Transferring other groups > 5.4.99.57  baruol synthase

Genes in model organisms
  Arabidopsis thaliana (thale cress): BARS1

References
  Lodeiro S et al. An oxidosqualene cyclase makes numerous products by diverse mechanisms: a challenge to prevailing concepts of triterpene biosynthesis. J Am Chem Soc 129:11213-22 (2007) doi:10.1021/ja073133u
